EC 1.14.14.155: 3,6-diketocamphane 1,2-monooxygenase

Reaction catalysed:
- (1S,4S)-bornane-2,5-dione + FMNH2 + O2 = (1S,4S)-5-oxo-1,2-campholide + FMN + H2O + H(+)
Other names: 3,6-diketocamphane lactonizing enzyme; 3,6-DKCMO
Comments:
- A Baeyer-Villiger monooxygenase isolated from camphor-grown strains of Pseudomonas putida and encoded on the cam plasmid.
- Involved in the degradation of (-)-camphor.
- Requires a dedicated NADH--FMN reductase (cf. EC 1.5.1.42).
- The product spontaneously converts to [(1R)-2,2,3-trimethyl-5-oxocyclopent-3-enyl]acetate.
Class: Oxidoreductases (EC 1.-.-.-) > Acting on paired donors, with incorporation or reduction of molecular oxygen. The oxygen incorporated need not be derived from O2 (EC 1.14.-.-) > With reduced flavin or flavoprotein as one donor, and incorporation of one atom of oxygen (EC 1.14.14.-)
Rhea reactions: (1S,4S)-bornane-2,5-dione + FMNH2 + O2 = (1S,4S)-5-oxo-1,2-campholide + FMN + H2O + H(+) (RHEA:56596)

Swiss-Prot proteins (1 in 1 organisms):
- Pseudomonas putida (Arthrobacter siderocapsulatus): camE36 (D7UER1)
